EC 3.4.21.53: Endopeptidase La (BRENDA) (part 1 of 15)
Reaction: hydrolysis of proteins in presence of ATP
Class: Endopeptidase La
BRENDA pathways: oxidative phosphorylation
KEGG pathways: Biosynthesis of secondary metabolites; Purine metabolism
MetaCyc pathways: ATP biosynthesis

Protein:
- Escherichia coli, Rattus norvegicus, Brevibacillus brevis, Myxococcus xanthus, Saccharomyces cerevisiae, Bos taurus, Escherichia coli RGC123, Mycolicibacterium smegmatis, Escherichia coli MH-1, Escherichia coli Y1089, Thermoplasma acidophilum, Methanocaldococcus jannaschii, Homo sapiens, Agrobacterium tumefaciens, Yersinia pestis, Mus musculus, Escherichia coli K12 MG1655, Salmonella enterica subsp. enterica serovar Typhimurium, Brucella abortus, Caulobacter vibrioides, Pseudomonas aeruginosa, Arabidopsis thaliana, Archaeoglobus fulgidus, Bordetella parapertussis, Brevibacillus thermoruber, Bacillus subtilis, no activity in Lactobacillus sp., no activity in Mycobacterium leprae, no activity in Mycobacterium tuberculosis, no activity in Streptococcus sp., Proteus mirabilis, Pseudomonas syringae, Streptomyces lividans, Vibrio parahaemolyticus, Zea mays, Mycoplasma pneumoniae, Pyrococcus abyssi, Drosophila melanogaster, Haloferax volcanii, Meiothermus taiwanensis, Oryctolagus cuniculus, Oryctolagus cuniculus New Zealand White, Thermococcus onnurineus, Xanthomonas citri pv. citri [Waxman 1982, Desautels 1982, Waxman 1985, Waxman 1986, Sonezaki 1995, Edmunds 1986, Goldberg 1987, Maurizi 1987, Menon 1987c, Chin 1988, Baker 1989, Modha 1990, Kutejova 1993, Suzuki 1995, Wang 1993, Goldberg 1994, Goldberg 1992, Chung 1981, Ito 1992, Tojo 1993, Oh 1998, Roudiak 1998, Rudyak 2001, Thomas-Wohlever 2002, Nishii 2002]
- further papers [Starkova 1998, Rasulova 1998, Vasilyeva 2002, van Dyck 1998, Ebel 1999, Botos 2003, Teichmann 1996, Fu 1997, Hilliard 1998, Smith 1999, Patterson 2004, Vineyard 2005, Rotanova 2004, Besche 2004b, Nishii 2005, Nomura 2004, Im 2004, Ondrovicova 2005, Vera 2005, Botos 2004, Su 2006, Park 2006, Christensen 2004, Jackson 2004, Li 2005]
- further papers [Vasilyeva 2004, Ngo 2007, Lee 2006a, Vineyard 2006a, Vineyard 2006b, Frase 2006, Patterson-Ward 2007, Frase 2007, Lee 2008, Kuroda 2006, Omi 2008, Lu 2007, Marr 2007, Lee 2006b, Granot 2007, Ostersetzer 2007, Rotanova 2006, Tsilibaris 2006, Mertova 2002, Melnikov 2008, Patterson-Ward 2009, Guillon 2009, Gur 2008, Simmons 2008, Clemmer 2008]
- further papers [Griffith 2009, Heuveling 2008, Stanyer 2008, Chen 2008, Malik 2009, Duval 2009, Lin 2009, Thomas 2010, Liao 2010, Ngo 2009, Bayot 2010, Sakr 2010, Ge 2009, Bissonnette 2010, Gur 2009, Fishovitz 2011, OBrien 2010, Minami 2011, Bender 2011, Langklotz 2011, Matsushima 2010, Cerletti 2014, Liao 2013, Smith 2012, Ambro 2014]
- further papers [Redelberger 2013, Kereiche 2014, Gibellini 2014, Smakowska 2014, Wohlever 2014, Vieux 2013, Gur 2012, Andrianova 2014, Karlowicz 2017, An 2015, Zhou 2018, Lin 2016]
- ATCC 607; Mycolicibacterium smegmatis [Roudiak 1998]
- IBDVP2, strain P2, two-segmented double-stranded RNA virus; Infectious bursal disease virus [Birghan 2000]
- K-12; Escherichia coli [Larimore 1982, Goldberg 1985]
- K-12 derivative W3110 [F- lambda- IN(rrnD-rrnE)1 rph-1]; Escherichia coli [Choy 2007]
- K-12 strains SG1094, SG1110, SG1162 and SG1160. Strain BL21(DE3); Escherichia coli [Luo 2008]
- PAO1 strain H103; Pseudomonas aeruginosa [Brazas 2007]
- WR-249; Brevibacillus thermoruber, Brevibacillus thermoruber WR-249 [Chir 2009, Lin 2009]
- carrying lon-gene on plasmid pJMC40; Escherichia coli [Menon 1987a]
- carrying lon-gene on the chromosome; carrying lon-gene on plasmid pJMC40; Escherichia coli [Menon 1987b]
- enzyme immunochemically related with Escherichia coli protease la; yeast, mutant strain pep949; Saccharomyces cerevisiae [Kutejova 1993]
- gene Lonp1; Homo sapiens [Quiros 2014]
- gene lon; Pseudomonas aeruginosa [Breidenstein 2012]
- human; Homo sapiens [Lu 2003, Botos 2003, Liu 2004]
- human,WI-38 VA-13 cell line; Homo sapiens [Bota 2002]
- i.e. Humicola lanuginosa; Thermomyces lanuginosus, Thermomyces lanuginosus 9W [Cui 2017]
- mouse; Mus musculus [Lu 2003]
- overproducing strain DH5alpha harbouring plasmid pMAL-Lon; Escherichia coli [Sonezaki 1994]
- pv. tomato DC3000 and pv. phaseolicola; Pseudomonas syringae [Lan 2007]
- serovar typhimurium; Salmonella enterica [Kim 2009]
- strain NCTC11168; Campylobacter jejuni, Campylobacter jejuni NCTC 11168 [Cohn 2007]
- wild-type and mutant strain HVLON3; Haloferax volcanii, Haloferax volcanii H26 [Cerletti 2015]
- wild-type strain W3110 and mutant strain; Escherichia coli [Fischer 1993]
- yeast; Saccharomyces cerevisiae [Van Dyck 1994, Teichmann 1996, Savel'ev 1998, van Dijl 1998, Stahlberg 1999, Suzuki 1994]
- yeast, mutant strain pep949; Saccharomyces cerevisiae [Suzuki 1995]
- yeast, wild-type strain YPH500; Saccharomyces cerevisiae [Wagner 1997, van Dyck 1998]

References:
[Waxman 1982] Waxman, L.; Goldberg, A.L. Protease La from Escherichia coli hydrolyzes ATP and proteins in a linked fashion (1982), Proc. Natl. Acad. Sci. USA, 79, 4883-4887.
[Larimore 1982] Larimore, F.S.; Waxman, L.; Goldberg, A.L. Studies of the ATP-dependent proteolytic enzyme, protease La, from Escherichia coli (1982), J. Biol. Chem., 257, 4187-4195.
[Desautels 1982] Desautels, M.; Goldberg, A.L. Demonstration of an ATP-dependent, vanadate-sensitive endoprotease in the matrix of rat liver mitochondria (1982), J. Biol. Chem., 257, 11673-11679.
[Waxman 1985] Waxman, L.; Goldberg, A.L. Protease La, the lon gene product, cleaves specific fluorogenic peptides in an ATP-dependent reaction (1985), J. Biol. Chem., 260, 12022-12028.
[Goldberg 1985] Goldberg, A.L.; Waxman, L. The role of ATP hydrolysis in the breakdown of proteins and peptides by protease La from Escherichia coli (1985), J. Biol. Chem., 260, 12029-12034.
[Waxman 1986] Waxman, L.; Goldberg, A.L. Selectivity of intracellular proteolysis: protein substrates activate the ATP-dependent protease (La) (1986), Science, 232, 500-503.
[Sonezaki 1995] Sonezaki, S.; Okita, K.; Oba, T.; Ishii, Y.; Kondo, A.; Kato, Y. Protein substrates and heat shock reduce the DNA-binding ability of Escherichia coli Lon protease (1995), Appl. Microbiol. Biotechnol., 44, 484-488.
[Edmunds 1986] Edmunds, T.; Goldberg, A.L. Role of ATP hydrolysis in the degradation of proteins by protease La from Escherichia coli (1986), J. Cell. Biochem., 32, 187-191.
[Goldberg 1987] Goldberg, A.L.; Menon, A.S.; Goff, S.; Chin, D.T. The mechanism and regulation of the ATP-dependent protease La from Escherichia coli (1987), Biochem. Soc. Trans., 15, 809-811.
[Maurizi 1987] Maurizi, M.R. Degradation in vitro of bacteriophage lambda N protein by Lon protease from Escherichia coli (1987), J. Biol. Chem., 262, 2696-2703.
[Menon 1987a] Menon, A.S.; Waxman, L.; Goldberg, A.L. The energy utilized in protein breakdown by the ATP-dependent protease (La) from Escherichia coli (1987), J. Biol. Chem., 262, 722-726.
[Menon 1987b] Menon, A.S.; Goldberg, A.L. Binding of nucleotides to the ATP-dependent protease La from Escherichia coli (1987), J. Biol. Chem., 262, 14921-14928.
[Menon 1987c] Menon, A.S.; Goldberg, A.L. Protein substrates activate the ATP-dependent protease La by promoting nucleotide binding and release of bound ADP (1987), J. Biol. Chem., 262, 14929-14934.
[Chin 1988] Chin, D.T.; Goff, S.; Webster, T.; Smith, T.; Goldberg, A.L. Sequence of the lon gene in Escherichia coli. A heat-shock gene which encodes the ATP-dependent protease La (1988), J. Biol. Chem., 263, 11718-11728.
[Baker 1989] Baker, M.E. Location of enzymatic and DNA-binding domains on E. coli protease La (1989), FEBS Lett., 244, 31-33.
[Modha 1990] Modha, J.; Weiner, D.P.; Cullis, P.M.; Rivett, A.J. Effects of ATP analogues on the activity of the ion proteinase of Escherichia coli (1990), Biochem. Soc. Trans., 18, 589.
[Kutejova 1993] Kutejova, E.; Durcova, G.; Surovkova, E.; Kuzela, S. Yeast mitochondrial ATP-dependent protease: purification and comparison with the homologous rat enzyme and the bacterial ATP-dependent protease La (1993), FEBS Lett., 329, 47-50.
[Suzuki 1995] Suzuki, C.K.; Kutejova, E.; Suda, K. Analysis and purification of ATP-dependent mitochondrial lon protease of Saccharomyces cerevisiae (1995), Methods Enzymol., 260, 486-494.
[Wang 1993] Wang, N.; Gottesman, S.; Willingham, M.C.; Gottesman, M.M.; Maurizi, M.R. A human mitochondrial ATP-dependent protease that is highly homologous to bacterial Lon protease (1993), Proc. Natl. Acad. Sci. USA, 90, 11247-11251.
[Fischer 1993] Fischer, H.; Glockshuber, R. ATP hydrolysis is not stoichiometrically linked with proteolysis in the ATP-dependent protease La from Escherichia coli (1993), J. Biol. Chem., 268, 22502-22507.
[Sonezaki 1994] Sonezaki, S.; Konda, A.; Oba, T.; Ishii, Y.; Kato, Y.; Nakayama, H. Overproduction and purification of Lon protease from Escherichia coli using a maltose-binding protein fusion system (1994), Appl. Microbiol. Biotechnol., 42, 313-318.
[Goldberg 1994] Goldberg, A.L.; Moerschell, R.P.; Chung, C.H.; Maurizi, M.R. ATP-dependent protease La (lon) from Escherichia coli (1994), Methods Enzymol., 244, 350-375.
[Goldberg 1992] Goldberg, A.L. The mechanism and functions of ATP-dependent proteases in bacterial and animal cells (1992), Eur. J. Biochem., 203, 9-23.
[Chung 1981] Chung, C.H.; Goldberg, A.L. The product of the lon (capR) gene in Escherichia coli is the ATP-dependent protease, protease La (1981), Proc. Natl. Acad. Sci. USA, 78, 4931-4935.
[Ito 1992] Ito, K.; Ugata, S.; Yamagata, H. Cloning, characterization, and inactivation of the Bacillus brevis lon gene (1992), J. Bacteriol., 174, 2281-2287.
[Tojo 1993] Tojo, N.; Inouye, S.; Komano, T. Cloning and nucleotide sequence of the Myxococcus xanthus lon gene: indispensability of lon for vegetative growth (1993), J. Bacteriol., 175, 2271-2277.
[Oh 1998] Oh, J.Y.; Eun, Y.M.; Yoo, S.J.; Seol, J.H.; Seong, I.S.; Lee, C.S.; Chung, C.H. LonR9 carrying a single Glu614 to Lys mutation inhibits the ATP-dependent protease La (Lon) by forming mixed oligomeric complexes (1998), Biochem. Biophys. Res. Commun., 250, 32-35.
[Roudiak 1998] Roudiak, S.G.; Seth, A.; Knipfer, N.; Shrader, T.E. The lon protease from Mycobacterium smegmatis: molecular cloning, sequence analysis, functional expression, and enzymatic characterization (1998), Biochemistry, 37, 377-386.
[Rudyak 2001] Rudyak, S.G.; Brenowitz, M.; Shrader, T.E. Mg2+-linked oligomerization modulates the catalytic activity of the Lon (La) protease from Mycobacterium smegmatis (2001), Biochemistry, 40, 9317-9323.
[Thomas-Wohlever 2002] Thomas-Wohlever, J.; Lee, I. Kinetic characterization of the peptidase activity of Escherichia coli lon reveals the mechanistic similarities in ATP-dependent hydrolysis of peptide and protein substrates (2002), Biochemistry, 41, 9418-9425.
[Wagner 1997] Wagner, I.; van Dyck, L.; Savel'ev, A.S.; Neupert, W.; Langer, T. Autocatalytic processing of the ATP-dependent PIM1 protease: crucial function of a pro-region for sorting to mitochondria (1997), EMBO J., 16, 7317-7325.
[Birghan 2000] Birghan, C.; Mundt, E.; Gorbalenya, A.E. A non-canonical lon proteinase lacking the ATPase domain employs the ser-Lys catalytic dyad to exercise broad control over the life cycle of a double-stranded RNA virus (2000), EMBO J., 19, 114-123.
[Nishii 2002] Nishii, W.; Maruyama, T.; Matsuoka, R.; Muramatsu, T.; Takahashi, K. The unique sites in SulA protein preferentially cleaved by ATP-dependent Lon protease from Escherichia coli (2002), Eur. J. Biochem., 269, 451-457.
[Starkova 1998] Starkova, N.N.; Koroleva, E.P.; Rumsh, L.D.; Ginodman, L.M.; Rotanova, T.V. Mutations in the proteolytic domain of Escherichia coli protease Lon impair the ATPase activity of the enzyme (1998), FEBS Lett., 422, 218-220.
[Rasulova 1998] Rasulova, F.S.; Dergousova, N.I.; Starkova, N.N.; Melnikov, E.E.; Rumsh, L.D.; Ginodman, L.M.; Rotanova, T.V. The isolated proteolytic domain of Escherichia coli ATP-dependent protease Lon exhibits the peptidase activity (1998), FEBS Lett., 432, 179-181.
[Vasilyeva 2002] Vasilyeva, O.V.; Kolygo, K.B.; Leonova, Y.F.; Potapenko, N.A.; Ovchinnikova, T.V. Domain structure and ATP-induced conformational changes in Escherichia coli protease Lon revealed by limited proteolysis and autolysis (2002), FEBS Lett., 526, 66-70.
[Lu 2003] Lu, B.; Liu, T.; Crosby, J.A.; Thomas-Wohlever, J.; Lee, I.; Suzuki, C.K. The ATP-dependent Lon protease of Mus musculus is a DNA-binding protein that is functionally conserved between yeast and mammals (2003), Gene, 306, 45-55.
[van Dyck 1998] van Dyck, L.; Neupert, W.; Langer, T. The ATP-dependent PIM1 protease is required for the expression of intron-containing genes in mitochondria (1998), Genes Dev., 12, 1515-1524.
[Ebel 1999] Ebel, W.; Skinner, M.M.; Dierksen, K.P.; Scott, J.M.; Trempy, J.E. A conserved domain in Escherichia coli Lon protease is involved in substrate discriminator activity (1999), J. Bacteriol., 181, 2236-2243.
[Botos 2003] Botos, I.; Melnikov, E.E.; Cherry, S.; Tropea, J.E.; Khalatova, A.G.; Rasulova, F.; Dauter, Z.; Maurizi, M.R.; Rotanova, T.V.; Wlodawer, A.; Gustchina, A. The catalytic domain of E.coli Lon protease has a unique fold and a Ser-Lys dyad in the active site (2003), J. Biol. Chem., 279, 8140-8148.
[Van Dyck 1994] Van Dyck, L.; Pearce, D.A.; Sherman, F. PIM1 encodes a mitochondrial ATP-dependent protease that is required for mitochondrial function in the yeast Saccharomyces cerevisiae (1994), J. Biol. Chem., 269, 238-242.
[Teichmann 1996] Teichmann, U.; van Dyck, L.; Guiard, B.; Fischer, H.; Glockshuber, R.; Neupert, W.; Langer, T. Substitution of PIM1 protease in mitochondria by Escherichia coli Lon protease (1996), J. Biol. Chem., 271, 10137-10142.
[Fu 1997] Fu, G.K.; Smith, M.J.; Markovitz, D.M. Bacterial protease Lon is a site-specific DNA-binding protein (1997), J. Biol. Chem., 272, 534-538.
[Savel'ev 1998] Savel'ev, A.S.; Novikova, L.A.; Kovaleva, I.E.; Luzikov, V.N.; Neupert, W.; Langer, T. ATP-dependent proteolysis in mitochondria. m-AAA protease and PIM1 protease exert overlapping substrate specificities and cooperate with the mtHsp70 system (1998), J. Biol. Chem., 273, 20596-20602.
[Hilliard 1998] Hilliard, J.J.; Simon, L.D.; Van Melderen, L.; Maurizi, M.R. PinA inhibits ATP hydrolysis and energy-dependent protein degradation by Lon protease (1998), J. Biol. Chem., 273, 524-527.
[Bota 2002] Bota, D.A.; Davies, K.J. Lon protease preferentially degrades oxidized mitochondrial aconitase by an ATP-stimulated mechanism (2002), Nat. Cell Biol., 4, 674-680.
[van Dijl 1998] van Dijl, J.M.; Kutejova, E.; Suda, K.; Perecko, D.; Schatz, G.; Suzuki, C.K. The ATPase and protease domains of yeast mitochondrial Lon: roles in proteolysis and respiration-dependent growth (1998), Proc. Natl. Acad. Sci. USA, 95, 10584-10589.
[Smith 1999] Smith, C.K.; Baker, T.A.; Sauer, R.T. Lon and Clp family proteases and chaperones share homologous substrate-recognition domains (1999), Proc. Natl. Acad. Sci. USA, 96, 6678-6682.
[Stahlberg 1999] Stahlberg, H.; Kutejova, E.; Suda, K.; Wolpensinger, B.; Lustig, A.; Schatz, G.; Engel, A.; Suzuki, C.K. Mitochondrial Lon of Saccharomyces cerevisiae is a ring-shaped protease with seven flexible subunits (1999), Proc. Natl. Acad. Sci. USA, 96, 6787-6790.
[Suzuki 1994] Suzuki, C.K.; Suda, K.; Wang, N.; Schatz, G. Requirement for the yeast gene LON in intramitochondrial proteolysis and maintenance of respiration (1994), Science, 264, 273-276.
[Liu 2004] Liu, T.; Lu, B.; Lee, I.; Ondrovicova, G.; Kutejova, E.; Suzuki, C.K. DNA and RNA binding by the mitochondrial Lon protease is regulated by nucleotide and protein substrates (2004), J. Biol. Chem., 279, 13902-13910.
[Patterson 2004] Patterson, J.; Vineyard, D.; Thomas-Wohlever, J.; Behshad, R.; Burke, M.; Lee, I. Correlation of an adenine-specific conformational change with the ATP-dependent peptidase activity of Escherichia coli Lon (2004), Biochemistry, 43, 7432-7442.
[Vineyard 2005] Vineyard, D.; Patterson-Ward, J.; Berdis, A.J.; Lee, I. Monitoring the timing of ATP hydrolysis with activation of peptide cleavage in Escherichia coli Lon by transient kinetics (2005), Biochemistry, 44, 1671-1682.
[Rotanova 2004] Rotanova, T.V.; Melnikov, E.E.; Khalatova, A.G.; Makhovskaya, O.V.; Botos, I.; Wlodawer, A.; Gustchina, A. Classification of ATP-dependent proteases Lon and comparison of the active sites of their proteolytic domains (2004), Eur. J. Biochem., 271, 4865-4871.
[Besche 2004b] Besche, H.; Tamura, N.; Tamura, T.; Zwickl, P. Mutational analysis of conserved AAA+ residues in the archaeal Lon protease from Thermoplasma acidophilum (2004), FEBS Lett., 574, 161-166.
[Nishii 2005] Nishii, W.; Suzuki, T.; Nakada, M.; Kim, Y.T.; Muramatsu, T.; Takahashi, K. Cleavage mechanism of ATP-dependent Lon protease toward ribosomal S2 protein (2005), FEBS Lett., 579, 6846-6850.
[Nomura 2004] Nomura, K.; Kato, J.; Takiguchi, N.; Ohtake, H.; Kuroda, A. Effects of inorganic polyphosphate on the proteolytic and DNA-binding activities of Lon in Escherichia coli (2004), J. Biol. Chem., 279, 34406-34410.
[Im 2004] Im, Y.J.; Na, Y.; Kang, G.B.; Rho, S.H.; Kim, M.K.; Lee, J.H.; Chung, C.H.; Eom, S.H. The active site of a lon protease from Methanococcus jannaschii distinctly differs from the canonical catalytic dyad of Lon proteases (2004), J. Biol. Chem., 279, 53451-53457.
[Ondrovicova 2005] Ondrovicova, G.; Liu, T.; Singh, K.; Tian, B.; Li, H.; Gakh, O.; Perecko, D.; Janata, J.; Granot, Z.; Orly, J.; Kutejova, E.; Suzuki, C.K. Cleavage site selection within a folded substrate by the ATP-dependent Lon protease (2005), J. Biol. Chem., 280, 25103-25110.
[Vera 2005] Vera, A.; Aris, A.; Carrio, M.; Gonzalez-Montalban, N.; Villaverde, A. Lon and ClpP proteases participate in the physiological disintegration of bacterial inclusion bodies (2005), J. Biotechnol., 119, 163-171.
[Botos 2004] Botos, I.; Melnikov, E.E.; Cherry, S.; Khalatova, A.G.; Rasulova, F.S.; Tropea, J.E.; Maurizi, M.R.; Rotanova, T.V.; Gustchina, A.; Wlodawer, A. Crystal structure of the AAA+ alpha domain of E. coli Lon protease at 1.9A resolution (2004), J. Struct. Biol., 146, 113-122.
[Su 2006] Su, S.; Stephens, B.B.; Alexandre, G.; Farrand, S.K. Lon protease of the alpha-proteobacterium Agrobacterium tumefaciens is required for normal growth, cellular morphology and full virulence (2006), Microbiology, 152, 1197-1207.
[Park 2006] Park, S.C.; Jia, B.; Yang, J.K.; Van, D.L.; Shao, Y.G.; Han, S.W.; Jeon, Y.J.; Chung, C.H.; Cheong, G.W. Oligomeric structure of the ATP-dependent protease La (Lon) of Escherichia coli (2006), Mol. Cell, 21, 129-134.
[Christensen 2004] Christensen, S.K.; Maenhaut-Michel, G.; Mine, N.; Gottesman, S.; Gerdes, K.; Van Melderen, L. Overproduction of the Lon protease triggers inhibition of translation in Escherichia coli: involvement of the yefM-yoeB toxin-antitoxin system (2004), Mol. Microbiol., 51, 1705-1717.
[Jackson 2004] Jackson, M.W.; Silva-Herzog, E.; Plano, G.V. The ATP-dependent ClpXP and Lon proteases regulate expression of the Yersinia pestis type III secretion system via regulated proteolysis of YmoA, a small histone-like protein (2004), Mol. Microbiol., 54, 1364-1378.
[Li 2005] Li, M.; Rasulova, F.; Melnikov, E.E.; Rotanova, T.V.; Gustchina, A.; Maurizi, M.R.; Wlodawer, A. Crystal structure of the N-terminal domain of E. coli Lon protease (2005), Protein Sci., 14, 2895-2900.
[Vasilyeva 2004] Vasilyeva, O.V.; Martynova, N.Y.; Potapenko, N.A.; Ovchinnikova, T.V. Isolation and characterization of fragments of the ATP-dependent protease Lon from Escherichia coli obtained by limited proteolysis (2004), Russ. J. Bioorg. Chem., 30, 306-314.
[Ngo 2007] Ngo, J.K.; Davies, K.J. Importance of the lon protease in mitochondrial maintenance and the significance of declining lon in aging (2007), Ann. N. Y. Acad. Sci., 1119, 78-87.
[Brazas 2007] Brazas, M.D.; Breidenstein, E.B.; Overhage, J.; Hancock, R.E. Role of lon, an ATP-dependent protease homolog, in resistance of Pseudomonas aeruginosa to ciprofloxacin (2007), Antimicrob. Agents Chemother., 51, 4276-4283.
[Cohn 2007] Cohn, M.T.; Ingmer, H.; Mulholland, F.; J?rgensen, K.; Wells, J.M.; Br?ndsted, L. Contribution of conserved ATP-dependent proteases of Campylobacter jejuni to stress tolerance and virulence (2007), Appl. Environ. Microbiol., 73, 7803-7813.
[Luo 2008] Luo, S.; McNeill, M.; Myers, T.G.; Hohman, R.J.; Levine, R.L. Lon protease promotes survival of Escherichia coli during anaerobic glucose starvation (2008), Arch. Microbiol., 189, 181-185.
[Lee 2006a] Lee, Y.Y.; Hu, H.T.; Liang, P.H.; Chak, K.F. An E. coli lon mutant conferring partial resistance to colicin may reveal a novel role in regulating proteins involved in the translocation of colicin (2006), Biochem. Biophys. Res. Commun., 345, 1579-1585.
[Vineyard 2006a] Vineyard, D.; Zhang, X.; Lee, I. Transient kinetic experiments demonstrate the existence of a unique catalytic enzyme form in the peptide-stimulated ATPase mechanism of Escherichia coli Lon protease (2006), Biochemistry, 45, 11432-11443.
[Vineyard 2006b] Vineyard, D.; Patterson-Ward, J.; Lee, I. Single-turnover kinetic experiments confirm the existence of high- and low-affinity ATPase sites in Escherichia coli Lon protease (2006), Biochemistry, 45, 4602-4610.
[Frase 2006] Frase, H.; Hudak, J.; Lee, I. Identification of the proteasome inhibitor MG262 as a potent ATP-dependent inhibitor of the Salmonella enterica serovar Typhimurium Lon protease (2006), Biochemistry, 45, 8264-8274.
[Patterson-Ward 2007] Patterson-Ward, J.; Huang, J.; Lee, I. Detection and characterization of two ATP-dependent conformational changes in proteolytically inactive Escherichia coli Lon mutants by stopped flow kinetic techniques (2007), Biochemistry, 46, 13593-13605.
[Frase 2007] Frase, H.; Lee, I. Peptidyl boronates inhibit Salmonella enterica serovar Typhimurium Lon protease by a competitive ATP-dependent mechanism (2007), Biochemistry, 46, 6647-6657.
[Lee 2008] Lee, I.; Suzuki, C.K. Functional mechanics of the ATP-dependent Lon protease- lessons from endogenous protein and synthetic peptide substrates (2008), Biochim. Biophys. Acta, 1784, 727-735.
[Kuroda 2006] Kuroda, A. A polyphosphate-lon protease complex in the adaptation of Escherichia coli to amino acid starvation (2006), Biosci. Biotechnol. Biochem., 70, 325-331.
[Choy 2007] Choy, J.S.; Aung, L.L.; Karzai, A.W. Lon protease degrades transfer-messenger RNA-tagged proteins (2007), J. Bacteriol., 189, 6564-6571.
[Omi 2008] Omi, S.; Nakata, R.; Okamura-Ikeda, K.; Konishi, H.; Taniguchi, H. Contribution of peroxisome-specific isoform of Lon protease in sorting PTS1 proteins to peroxisomes (2008), J. Biochem., 143, 649-660.
[Lu 2007] Lu, B.; Yadav, S.; Shah, P.G.; Liu, T.; Tian, B.; Pukszta, S.; Villaluna, N.; Kutejova, E.; Newlon, C.S.; Santos, J.H.; Suzuki, C.K. Roles for the human ATP-dependent Lon protease in mitochondrial DNA maintenance (2007), J. Biol. Chem., 282, 17363-17374.
[Marr 2007] Marr, A.K.; Overhage, J.; Bains, M.; Hancock, R.E. The Lon protease of Pseudomonas aeruginosa is induced by aminoglycosides and is involved in biofilm formation and motility (2007), Microbiology, 153, 474-482.
[Lee 2006b] Lee, I.; Berdis, A.J.; Suzuki, C.K. Recent developments in the mechanistic enzymology of the ATP-dependent Lon protease from Escherichia coli: highlights from kinetic studies (2006), Mol. Biosyst., 2, 477-483.
[Granot 2007] Granot, Z.; Kobiler, O.; Melamed-Book, N.; Eimerl, S.; Bahat, A.; Lu, B.; Braun, S.; Maurizi, M.R.; Suzuki, C.K.; Oppenheim, A.B.; Orly, J. Turnover of mitochondrial steroidogenic acute regulatory (StAR) protein by Lon protease: the unexpected effect of proteasome inhibitors (2007), Mol. Endocrinol., 21, 2164-2177.
[Lan 2007] Lan, L.; Deng, X.; Xiao, Y.; Zhou, J.M.; Tang, X. Mutation of Lon protease differentially affects the expression of Pseudomonas syringae type III secretion system genes in rich and minimal media and reduces pathogenicity (2007), Mol. Plant Microbe Interact., 20, 682-696.
[Ostersetzer 2007] Ostersetzer, O.; Kato, Y.; Adam, Z.; Sakamoto, W. Multiple intracellular locations of Lon protease in Arabidopsis: evidence for the localization of AtLon4 to chloroplasts (2007), Plant Cell Physiol., 48, 881-885.
[Rotanova 2006] Rotanova, T.V.; Botos, I.; Melnikov, E.E.; Rasulova, F.; Gustchina, A.; Maurizi, M.R.; Wlodawer, A. Slicing a protease: structural features of the ATP-dependent Lon proteases gleaned from investigations of isolated domains (2006), Protein Sci., 15, 1815-1828.
[Tsilibaris 2006] Tsilibaris, V.; Maenhaut-Michel, G.; Van Melderen, L. Biological roles of the Lon ATP-dependent protease (2006), Res. Microbiol., 157, 701-713.
[Mertova 2002] Mertova, J.; Almasiova, M.; Perecko, D.; Bilka, F.; Benesova, M.; Bezakova, L.; Psenak, M.; Kutejova, E. ATP-dependent Lon protease from maize mitochondria - comparison with the other Lon proteases (2002), Biologia, 57, 739-745.
[Melnikov 2008] Melnikov, E.E.; Andrianova, A.G.; Morozkin, A.D.; Stepnov, A.A.; Makhovskaya, O.V.; Botos, I.; Gustchina, A.; Wlodawer, A.; Rotanova, T.V. Limited proteolysis of E. coli ATP-dependent protease Lon - a unified view of the subunit architecture and characterization of isolated enzyme fragments (2008), Acta Biochim. Pol., 55, 281-296.
[Chir 2009] Chir, J.L.; Liao, J.H.; Lin, Y.C.; Wu, S.H. The N-terminal sequence after residue 247 plays an important role in structure and function of Lon protease from Brevibacillus thermoruber WR-249 (2009), Biochem. Biophys. Res. Commun., 382, 762-765.
[Patterson-Ward 2009] Patterson-Ward, J.; Tedesco, J.; Hudak, J.; Fishovitz, J.; Becker, J.; Frase, H.; McNamara, K.; Lee, I. Utilization of synthetic peptides to evaluate the importance of substrate interaction at the proteolytic site of Escherichia coli Lon protease (2009), Biochim. Biophys. Acta, 1794, 1355-1363.
[Guillon 2009] Guillon, B.; Bulteau, A.L.; Wattenhofer-Donze, M.; Schmucker, S.; Friguet, B.; Puccio, H.; Drapier, J.C.; Bouton, C. Frataxin deficiency causes upregulation of mitochondrial Lon and ClpP proteases and severe loss of mitochondrial Fe-S proteins (2009), FEBS J., 276, 1036-1047.
[Gur 2008] Gur, E.; Sauer, R.T. Recognition of misfolded proteins by Lon, a AAA(+) protease (2008), Genes Dev., 22, 2267-2277.
[Simmons 2008] Simmons, L.A.; Grossman, A.D.; Walker, G.C. Clp and Lon proteases occupy distinct subcellular positions in Bacillus subtilis (2008), J. Bacteriol., 190, 6758-6768.
[Clemmer 2008] Clemmer, K.M.; Rather, P.N. The Lon protease regulates swarming motility and virulence gene expression in Proteus mirabilis (2008), J. Med. Microbiol., 57, 931-937.
[Griffith 2009] Griffith, K.L.; Fitzpatrick, M.M.; Keen, E.F.; Wolf, R.E. Two functions of the C-terminal domain of Escherichia coli Rob: Mediating sequestration-dispersal as a novel off-on switch for regulating Robs activity as a transcription activator and preventing degradation of Rob by Lon protease (2009), J. Mol. Biol., 388, 415-430.
[Heuveling 2008] Heuveling, J.; Possling, A.; Hengge, R. A role for Lon protease in the control of the acid resistance genes of Escherichia coli (2008), Mol. Microbiol., 69, 534-547.
[Stanyer 2008] Stanyer, L.; Jorgensen, W.; Hori, O.; Clark, J.B.; Heales, S.J. Inactivation of brain mitochondrial Lon protease by peroxynitrite precedes electron transport chain dysfunction (2008), Neurochem. Int., 53, 95-101.
[Chen 2008] Chen, S.H.; Suzuki, C.K.; Wu, S.H. Thermodynamic characterization of specific interactions between the human Lon protease and G-quartet DNA (2008), Nucleic Acids Res., 36, 1273-1287.
[Malik 2009] Malik, M.; Capecci, J.; Drlica, K. Lon protease is essential for paradoxical survival of Escherichia coli exposed to high concentrations of quinolone (2009), Antimicrob. Agents Chemother., 53, 3103-3105.
[Duval 2009] Duval, V.; Nicoloff, H.; Levy, S.B. Combined inactivation of lon and ycgE decreases multidrug susceptibility by reducing the amount of OmpF porin in Escherichia coli (2009), Antimicrob. Agents Chemother., 53, 4944-4948.
[Lin 2009] Lin, Y.C.; Lee, H.C.; Wang, I.; Hsu, C.H.; Liao, J.H.; Lee, A.Y.; Chen, C.; Wu, S.H. DNA-binding specificity of the Lon protease alpha-domain from Brevibacillus thermoruber WR-249 (2009), Biochem. Biophys. Res. Commun., 388, 62-66.
[Thomas 2010] Thomas, J.; Fishovitz, J.; Lee, I. Utilization of positional isotope exchange experiments to evaluate reversibility of ATP hydrolysis catalyzed by Escherichia coli Lon protease (2010), Biochem. Cell Biol., 88, 119-128.
[Liao 2010] Liao, J.H.; Lin, Y.C.; Hsu, J.; Lee, A.Y.; Chen, T.A.; Hsu, C.H.; Chir, J.L.; Hua, K.F.; Wu, T.H.; Hong, L.J.; Yen, P.W.; Chiou, A.; Wu, S.H. Binding and cleavage of E. coli HUbeta by the E. coli Lon protease (2010), Biophys. J., 98, 129-137.
[Ngo 2009] Ngo, J.K.; Davies, K.J. Mitochondrial Lon protease is a human stress protein (2009), Free Radic. Biol. Med., 46, 1042-1048.
[Bayot 2010] Bayot, A.; Gareil, M.; Rogowska-Wrzesinska, A.; Roepstorff, P.; Friguet, B.; Bulteau, A.L. Identification of novel oxidized protein substrates and physiological partners of the mitochondrial ATP-dependent Lon-like protease Pim1 (2010), J. Biol. Chem., 285, 11445-11457.
[Sakr 2010] Sakr, S.; Cirinesi, A.M.; Ullers, R.S.; Schwager, F.; Georgopoulos, C.; Genevaux, P. Lon protease quality control of presecretory proteins in Escherichia coli and its dependence on the SecB and DnaJ (Hsp40) chaperones (2010), J. Biol. Chem., 285, 23506-23514.
[Kim 2009] Kim, S.W.; Moon, K.H.; Baik, H.S.; Kang, H.Y.; Kim, S.K.; Bahk, J.D.; Hur, J.; Lee, J.H. Changes of physiological and biochemical properties of Salmonella enterica serovar Typhimurium by deletion of cpxR and lon genes using allelic exchange method (2009), J. Microbiol. Methods, 79, 314-320.
[Ge 2009] Ge, Z.; Karzai, A.W. Co-evolution of multipartite interactions between an extended tmRNA tag and a robust Lon protease in Mycoplasma (2009), Mol. Microbiol., 74, 1083-1099.
[Bissonnette 2010] Bissonnette, S.A.; Rivera-Rivera, I.; Sauer, R.T.; Baker, T.A. The IbpA and IbpB small heat-shock proteins are substrates of the AAA+ Lon protease (2010), Mol. Microbiol., 75, 1539-1549.
[Gur 2009] Gur, E.; Sauer, R.T. Degrons in protein substrates program the speed and operating efficiency of the AAA+ Lon proteolytic machine (2009), Proc. Natl. Acad. Sci. USA, 106, 18503-18508.
[Fishovitz 2011] Fishovitz, J.; Li, M.; Frase, H.; Hudak, J.; Craig, S.; Ko, K.; Berdis, A.J.; Suzuki, C.K.; Lee, I. Active-site-directed chemical tools for profiling mitochondrial Lon protease (2011), ACS Chem. Biol., 6, 781-788.
[OBrien 2010] OBrien, K.M.; Schufreider, A.K.; McGill, M.A.; OBrien, K.M.; Reitter, J.N.; Mills, K.V. Mechanism of protein splicing of the Pyrococcus abyssi lon protease intein (2010), Biochem. Biophys. Res. Commun., 403, 457-461.
[Minami 2011] Minami, N.; Yasuda, T.; Ishii, Y.; Fujimori, K.; Amano, F. Regulatory role of cardiolipin in the activity of an ATP-dependent protease, Lon, from Escherichia coli (2011), J. Biochem., 149, 519-527.
[Bender 2011] Bender, T.; Lewrenz, I.; Franken, S.; Baitzel, C.; Voos, W. Mitochondrial enzymes are protected from stress-induced aggregation by mitochondrial chaperones and the Pim1/LON protease (2011), Mol. Biol. Cell, 22, 541-554.
[Langklotz 2011] Langklotz, S.; Narberhaus, F. The Escherichia coli replication inhibitor CspD is subject to growth-regulated degradation by the Lon protease (2011), Mol. Microbiol., 80, 1313-1325.
[Matsushima 2010] Matsushima, Y.; Goto, Y.; Kaguni, L.S. Mitochondrial Lon protease regulates mitochondrial DNA copy number and transcription by selective degradation of mitochondrial transcription factor A (TFAM) (2010), Proc. Natl. Acad. Sci. USA, 107, 18410-18415.
[Cerletti 2014] Cerletti, M.; Martinez, M.J.; Gimenez, M.I.; Sastre, D.E.; Paggi, R.A.; De Castro, R.E. The LonB protease controls membrane lipids composition and is essential for viability in the extremophilic haloarchaeon Haloferax volcanii (2014), Environ. Microbiol., 16, 1779-1792.
[Liao 2013] Liao, J.H.; Ihara, K.; Kuo, C.I.; Huang, K.F.; Wakatsuki, S.; Wu, S.H.; Chang, C.I. Structures of an ATP-independent Lon-like protease and its complexes with covalent inhibitors (2013), Acta Crystallogr. Sect. D, 69, 1395-1402.
[Smith 2012] Smith, M.; Schnellmann, R. Mitochondrial calpain 10 is degraded by Lon protease after oxidant injury (2012), Arch. Biochem. Biophys., 517, 144-152.
[Quiros 2014] Quiros, P.M.; Espanol, Y.; Acin-Perez, R.; Rodriguez, F.; Barcena, C.; Watanabe, K.; Calvo, E.; Loureiro, M.; Fernandez-Garcia, M.S.; Fueyo, A.; Vazquez, J.; Enriquez, J.A.; Lopez-Otin, C. ATP-dependent Lon protease controls tumor bioenergetics by reprogramming mitochondrial activity (2014), Cell Rep., 8, 542-556.
[Ambro 2014] Ambro, L.; Pevala, V.; Ondrovicova, G.; Bellova, J.; Kunova, N.; Kutejova, E.; Bauer, J. Mutations to a glycine loop in the catalytic site of human Lon changes its protease, peptidase and ATPase activities (2014), FEBS J., 281, 1784-1797.
[Redelberger 2013] Redelberger, D.; Genest, O.; Arabet, D.; Mejean, V.; Ilbert, M.; Iobbi-Nivol, C. Quality control of a molybdoenzyme by the Lon protease (2013), FEBS Lett., 587, 3935-3942.
[Kereiche 2014] Kereiche, S.; Kovacik, L.; Pevala, V.; Ambro, L.; Bellova, J.; Kutejova, E.; Raska, I. Three-dimensional reconstruction of the S885A mutant of human mitochondrial Lon protease (2014), Folia Biol. (Praha), 60 Suppl 1, 62-65.
[Cerletti 2015] Cerletti, M.; Paggi, R.A.; Guevara, C.R.; Poetsch, A.; De Castro, R.E. Global role of the membrane protease LonB in Archaea: Potential protease targets revealed by quantitative proteome analysis of a lonB mutant in Haloferax volcanii (2015), J. Proteomics, 121, 1-14.
[Gibellini 2014] Gibellini, L.; Pinti, M.; Beretti, F.; Pierri, C.L.; Onofrio, A.; Riccio, M.; Carnevale, G.; De Biasi, S.; Nasi, M.; Torelli, F.; Boraldi, F.; De Pol, A.; Cossarizza, A. Sirtuin 3 interacts with Lon protease and regulates its acetylation status (2014), Mitochondrion, 18, 76-81.
[Smakowska 2014] Smakowska, E.; Czarna, M.; Janska, H. Mitochondrial ATP-dependent proteases in protection against accumulation of carbonylated proteins (2014), Mitochondrion, 19, 245-251.
[Wohlever 2014] Wohlever, M.L.; Baker, T.A.; Sauer, R.T. Roles of the N domain of the AAA+ Lon protease in substrate recognition, allosteric regulation and chaperone activity (2014), Mol. Microbiol., 91, 66-78.
[Breidenstein 2012] Breidenstein, E.B.; Janot, L.; Strehmel, J.; Fernandez, L.; Taylor, P.K.; Kukavica-Ibrulj, I.; Gellatly, S.L.; Levesque, R.C.; Overhage, J.; Hancock, R.E. The Lon protease is essential for full virulence in Pseudomonas aeruginosa (2012), PLoS ONE, 7, e49123.
[Vieux 2013] Vieux, E.F.; Wohlever, M.L.; Chen, J.Z.; Sauer, R.T.; Baker, T.A. Distinct quaternary structures of the AAA+ Lon protease control substrate degradation (2013), Proc. Natl. Acad. Sci. USA, 110, E2002-E2008.
[Gur 2012] Gur, E.; Vishkautzan, M.; Sauer, R. Protein unfolding and degradation by the AAA+ Lon protease (2012), Protein Sci., 21, 268-278.
[Andrianova 2014] Andrianova, A.; Kudzhaev, A.; Serova, O.; Dergousova, N.; Rotanova, T. Role of alpha-helical domains in functioning of ATP-dependent Lon protease of Escherichia coli (2014), Russ. J. Bioorg. Chem., 40, 620-627.
[Cui 2017] Cui, X.; Wei, Y.; Xie, X.L.; Chen, L.N.; Zhang, S.H. Mitochondrial and peroxisomal Lon proteases play opposing roles in reproduction and growth but co-function in the normal development, stress resistance and longevity of Thermomyces lanuginosus (2017), Fungal Genet. Biol., 103, 42-54 .
[Karlowicz 2017] Karlowicz, A.; Wegrzyn, K.; Gross, M.; Kaczynska, D.; Ropelewska, M.; Siemiatkowska, M.; Bujnicki, J.M.; Konieczny, I. Defining the crucial domain and amino acid residues in bacterial Lon protease for DNA binding and processing of DNA-interacting substrates (2017), J. Biol. Chem., 292, 7507-7518 .
[An 2015] An, Y.J.; Na, J.H.; Kim, M.I.; Cha, S.S. Structural basis for the ATP-independent proteolytic activity of LonB proteases and reclassification of their AAA+ modules (2015), J. Microbiol., 53, 711-717 .
[Zhou 2018] Zhou, X.; Teper, D.; Andrade, M.O.; Zhang, T.; Chen, S.; Song, W.Y.; Wang, N. A phosphorylation switch on Lon protease regulates bacterial type III secretion system in host (2018), mBio, 9, e02146-17 .
[Lin 2016] Lin, C.C.; Su, S.C.; Su, M.Y.; Liang, P.H.; Feng, C.C.; Wu, S.H.; Chang, C.I. Structural insights into the allosteric operation of the Lon AAA+ protease (2016), Structure, 24, 667-675 .